SOK2 (SGD:S000004618)
GO-CAM causal activity model. Organism: Saccharomyces cerevisiae S288C.

Annotated activities:
- SOK2 has DNA-binding transcription factor activity [sequence similarity: PMID 8524252]
- SOK2 acts in pseudohyphal growth [mutant phenotype: PMID 11046133]
Other statements:
- SOK2 (located in cytosol) [direct assay: PMID 22932476]
- SOK2 (located in nucleus) [direct assay: PMID 22932476]